Caption: Plausible biosynthetic pathway for compounds 1–16.
Paper: Novel Natural Oximes and Oxime Esters with a Vibralactone Backbone from the Basidiomycete Boreostereum vibrans . He‐Ping Chen, et al. ChemistryOpen. 2016 Apr;5(2):142-149. PMC4906468, SF2
Pathway figure: Plausible biosynthetic pathway for compounds 1–16
